Organism: Bacillus subtilis 168
Source: SubtiWiki

Genes in order:
1. rapH (BSU_06830): response regulator aspartate phosphatase
2. phrH (BSU_06839): secreted regulator of the activity of phosphatase RapH

Repressed by: abrB, rghR
Activated by: comK
Sigma factor: sigA

Operon: rapH to phrH operon
